TICAM1 (TIR domain containing adaptor molecule 1)
Homo sapiens, PhosphoSitePlus regulatory sites

Protein type: Adaptor/scaffold; Apoptosis
UniProt: Q8IUC6

Modified sites with a known effect (1):
- S210 phosphorylation: LASNLEIsQSPTMPF | function: molecular association, regulation; phosphorylation | protein binding: IRF3 (induced) | note: induces IFN production | PMID 25636800
